Reaction: taurocholate (MNXM1104296) + Gums (MNXM163404) = Guar gum-taurocholic acid complex (MNXM164827)
Not balanced or not checked.

The same reaction in each source database:
- BiGG: Guar gum-taurocholic acid complex = Taurocholic acid C26H45NO7S + Gums

Names: Binding of guar gums with taurocholate in the intestinal lumen, reducing serum cholsterol levels.

Source identifiers: BiGG GUMTCHOLe
MetaNetX MNXR100479
